Lead
Sus scrofa, Comparative Toxicogenomics Database, MeSH D007854

Lead results in increased expression of:
- CASP3, CCNB1 (PMID 20390873)

Lead results in increased secretion of protein:
- IGF1 (PMID 20390873)

Interactions in context:
- [FSHB protein co-treated with Lead co-treated with Mercury] results in decreased secretion of Progesterone (PMID 20390873)
- Lead binds to and results in decreased folding of LDHA protein (PMID 18501191)

Effects on cell and tissue processes:
- [Industrial Waste results in decreased inorganic ion homeostasis] which results in increased abundance of Lead, in Spleen (PMID 23344983)
- [Industrial Waste results in decreased inorganic ion homeostasis] which results in increased abundance of Lead, in Liver (PMID 23344983)
- [Industrial Waste results in decreased inorganic ion homeostasis] which results in increased abundance of Lead, in Bone and Bones (PMID 23344983)
- [Industrial Waste affects metal ion homeostasis] which results in increased abundance of Lead, in Liver (PMID 21550099)
- [Industrial Waste affects metal ion homeostasis] which results in increased abundance of Lead, in Bone and Bones (PMID 21550099)
